# Apoptosis-associated speck-like protein containing a CARD (gene PYCARD, UniProt Q9ULZ3, HMDBP13951); also called hASC, Caspase recruitment domain-containing protein 5, PYD and CARD domain-containing protein, Target of methylation-induced silencing 1

Organism: Homo sapiens
Specific function: Functions as key mediator in apoptosis and inflammation. Promotes caspase-mediated apoptosis involving predominantly caspase-8 and also caspase-9 in a probable cell type-specific manner. Involved in activation of the mitochondrial apoptotic pathway, promotes caspase-8-dependent proteolytic maturation of BID independently of FADD in certain cell types and also mediates mitochondrial translocation of BAX and activates BAX-dependent apoptosis coupled to activation of caspase-9, -2 and -3. Involved in macrophage pyroptosis, a caspase-1-dependent inflammatory form of cell death and is the major constituent of the ASC pyroptosome which forms upon potassium depletion and rapidly recruits and activates caspase-1. In innate immune response believed to act as an integral adapter in the assembly of the inflammasome which activates caspase-1 leading to processing and secretion of proinflammatory cytokines. The function as activating adapter in different types of inflammasomes is mediated by the pyrin and CARD domains and their homotypic interactions. Required for recruitment of caspase-1 to inflammasomes containing certain pattern recognition receptors, such as NLRP2, NLRP3, AIM2 and probably IFI16. In the NLRP1 and NLRC4 inflammasomes seems not be required but facilitates the processing of procaspase-1. In cooperation with NOD2 involved in an inflammasome activated by bacterial muramyl dipeptide leading to caspase-1 activation. May be involved in DDX58-triggered proinflammatory responses and inflammasome activation. Isoform 2 may have a regulating effect on the function as inflammasome adapter. Isoform 3 seems to inhibit inflammasome-mediated maturation of interleukin-1 beta. In collaboration with AIM2 which detects cytosolic double-stranded DNA may also be involved in a caspase-1-independent cell death that involves caspase-8. In adaptive immunity may be involved in maturation of dendritic cells to stimulate T-cell immunity and in cytoskeletal rearrangements coupled to chemotaxis and antigen uptake may be involved in post-transcriptional regulation of the guanine nucleotide exchange factor DOCK2; the latter function is proposed to involve the nuclear form. Also involved in transcriptional activation of cytokines and chemokines independent of the inflammasome; this function may involve AP-1, NF-kappa-B, MAPK and caspase-8 signaling pathways. For regulation of NF-kappa-B activating and inhibiting functions have been reported. Modulates NF-kappa-B induction at the level of the IKK complex by inhibiting kinase activity of CHUK and IKBK. Proposed to compete with RIPK2 for association with CASP1 thereby down-regulating CASP1-mediated RIPK2-dependent NF-kappa-B activation and activating interleukin-1 beta processing. Modulates host resistance to DNA virus infection, probably by inducing the cleavage of and inactivating CGAS in presence of cytoplasmic double-stranded DNA (PubMed:28314590).
Domains: CARD (PF00619), PYRIN (PF02758)

## Pathways
C-type lectin receptor signaling pathway (map04625); Cytosolic DNA-sensing pathway (map04623); Influenza A (map05164); Legionellosis (map05134); Lipid and atherosclerosis (map05417); Necroptosis (map04217); NOD-like receptor signaling pathway (map04621); Pathogenic Escherichia coli infection (map05130); Pertussis (map05133); Salmonella infection (map05132); Shigellosis (map05131); Yersinia infection (map05135)

## Gene Ontology
Biological process: defense response to virus; innate immune response; positive regulation of defense response to virus by host; regulation of inflammatory response; activation of cysteine-type endopeptidase activity involved in apoptotic process; positive regulation of apoptotic process; inflammatory response; cellular response to lipopolysaccharide; protein homooligomerization; apoptotic process; negative regulation of NF-kappaB transcription factor activity; signal transduction; cellular response to tumor necrosis factor; positive regulation of NF-kappaB transcription factor activity; cellular response to interleukin-1; positive regulation of ERK1 and ERK2 cascade; positive regulation of cysteine-type endopeptidase activity involved in apoptotic process; positive regulation of sequence-specific DNA binding transcription factor activity; intrinsic apoptotic signaling pathway by p53 class mediator; positive regulation of release of cytochrome c from mitochondria; regulation of protein stability; positive regulation of JNK cascade; intrinsic apoptotic signaling pathway in response to DNA damage by p53 class mediator; positive regulation of activated T cell proliferation; negative regulation of I-kappaB kinase/NF-kappaB cascade; defense response to Gram-negative bacterium; positive regulation of adaptive immune response; regulation of tumor necrosis factor-mediated signaling pathway; positive regulation of interferon-gamma production; positive regulation of tumor necrosis factor production; negative regulation of cytokine production involved in inflammatory response; positive regulation of chemokine production; positive regulation of phagocytosis; positive regulation of interleukin-1 beta production; positive regulation of interleukin-6 production; neutrophil degranulation; positive regulation of interleukin-10 production; positive regulation of interleukin-8 production; activation of innate immune response; regulation of autophagy; tumor necrosis factor-mediated signaling pathway; positive regulation of extrinsic apoptotic signaling pathway; positive regulation of actin filament polymerization; myeloid dendritic cell activation involved in immune response; myeloid dendritic cell activation; negative regulation of protein serine/threonine kinase activity; regulation of GTPase activity; positive regulation of antigen processing and presentation of peptide antigen via MHC class II; activation of cysteine-type endopeptidase activity; macropinocytosis; negative regulation of interferon-beta production; positive regulation of cysteine-type endopeptidase activity; positive regulation of T cell activation; positive regulation of T cell migration; purinergic nucleotide receptor signaling pathway; regulation of intrinsic apoptotic signaling pathway
Cellular component: cytosol; cytoplasm; endoplasmic reticulum; mitochondrion; nucleus; Golgi membrane; extracellular region; neuronal cell body; nucleolus; nucleoplasm; protein-containing complex; azurophil granule lumen; secretory granule lumen; AIM2 inflammasome complex; NLRP3 inflammasome complex; IkappaB kinase complex; NLRP1 inflammasome complex
Molecular function: protein homodimerization activity; identical protein binding; enzyme binding; protein dimerization activity; ion channel binding; protease binding; cysteine-type endopeptidase activator activity involved in apoptotic process; BMP receptor binding; cysteine-type endopeptidase activity involved in apoptotic process; interleukin-6 receptor binding; myosin I binding; Pyrin domain binding; tropomyosin binding

## References
PMID 14702039, PMID 15489334, PMID 15456791, PMID 15030775, PMID 21269460, PMID 24275569, PMID 25944712, PMID 10567338, PMID 11103776, PMID 19759850, PMID 11103777, PMID 11374873, PMID 11498534, PMID 11786556, PMID 11967258, PMID 12486103, PMID 12646168, PMID 12656673, PMID 14634131, PMID 15096476, PMID 15020601, PMID 14730312, PMID 15641782, PMID 16037825, PMID 16585594, PMID 16982856, PMID 17349957, PMID 16964285, PMID 17178784, PMID 17339483, PMID 18362139, PMID 19234215, PMID 19494289, PMID 19158676, PMID 19158675, PMID 20482797, PMID 19915568, PMID 21575908, PMID 21487011, PMID 22732093, PMID 21124315, PMID 23955712, PMID 23229815, PMID 28314590, PMID 14499617, PMID 19759015, PMID 33420028, PMID 33420033